Text mining of the figure suggests these Homo sapiens genes: IRGM, NOD2, ULK1, MTOR, TFEB

Caption: AMPK-mTOR signaling pathways during Mtb infection. During infection, Mtb can activate mTOR pathway to enhance lipid body formation and ULK1 inhibition. AMPK activation, which is induced by AMP/ATP ratio, LKB1, intracellular calcium influx, as well as IRGM, is required for autophagy activation through ULK1 phosphorylation at Ser317/555/777. Either adaptive (Th1 cytokine IFN-γ) or innate (NOD2) signaling can induce IRGM activation, which is required for autophagy activation. AMPK-mediated Beclin-1 phosphorylation also activates autophagy to enhance phagosomal maturation. AMPK and mTOR pathways reciprocally inhibit each other to regulate autophagy, metabolism, and inflammatory responses in host cells during Mtb infection. AMPK-mediated TFEB activation leads to lysosomal activation and fatty acid β-oxidation to suppress lipid body formation. Mtb-mediated Akt phosphorylation can inhibit Foxo3A activation, which is also required for autophagy activation in the host cells.
Paper: AMPK-Targeted Effector Networks in Mycobacterial Infection. Eun-Kyeong Jo, et al. Front Microbiol. 2019;10:520. PMC6429987, FIGURE 2
Pathway figure: AMPK-mTOR signaling pathways during Mtb infection
